methanofuran biosynththesis intermediate MF2 (cpd24809) in ModelSEED biochemistry

formula C6H8O9P, charge -3, mass 258.0; SMILES O=C([O-])C(=O)CC(O)(CO)COP(=O)([O-])[O-]; InChIKey JIKBULJEVPQGOT-UHFFFAOYSA-K

MetaCyc CPD-7635

Formed in:
- methanofuran biosynththesis intermediate MF1 => Phosphate + methanofuran biosynththesis intermediate MF2 (rxn24619)
Consumed in:
- methanofuran biosynththesis intermediate MF2 <=> H2O + methanofuran biosynththesis intermediate MF3 (rxn24620)